Panobinostat (part 10 of 11)
Homo sapiens, Comparative Toxicogenomics Database, MeSH D000077767

- [NOG protein co-treated with Panobinostat co-treated with dorsomorphin co-treated with 4-(5-benzo(1,3)dioxol-5-yl-4-pyridin-2-yl-1H-imidazol-2-yl)benzamide] results in increased expression of TRABD2B mRNA (PMID 27188386)
- [NOG protein co-treated with Panobinostat co-treated with dorsomorphin co-treated with 4-(5-benzo(1,3)dioxol-5-yl-4-pyridin-2-yl-1H-imidazol-2-yl)benzamide] results in increased expression of TRIM14 mRNA (PMID 27188386)
- [NOG protein co-treated with Panobinostat co-treated with dorsomorphin co-treated with 4-(5-benzo(1,3)dioxol-5-yl-4-pyridin-2-yl-1H-imidazol-2-yl)benzamide] results in increased expression of TRIM38 mRNA (PMID 27188386)
- [NOG protein co-treated with Panobinostat co-treated with dorsomorphin co-treated with 4-(5-benzo(1,3)dioxol-5-yl-4-pyridin-2-yl-1H-imidazol-2-yl)benzamide] results in increased expression of TRIM69 mRNA (PMID 27188386)
- [NOG protein co-treated with Panobinostat co-treated with dorsomorphin co-treated with 4-(5-benzo(1,3)dioxol-5-yl-4-pyridin-2-yl-1H-imidazol-2-yl)benzamide] results in increased expression of TRIM6 mRNA (PMID 27188386)
- [NOG protein co-treated with Panobinostat co-treated with dorsomorphin co-treated with 4-(5-benzo(1,3)dioxol-5-yl-4-pyridin-2-yl-1H-imidazol-2-yl)benzamide] results in increased expression of TRIM9 mRNA (PMID 27188386)
- [NOG protein co-treated with Panobinostat co-treated with dorsomorphin co-treated with 4-(5-benzo(1,3)dioxol-5-yl-4-pyridin-2-yl-1H-imidazol-2-yl)benzamide] results in increased expression of TRNP1 mRNA (PMID 27188386)
- [NOG protein co-treated with Panobinostat co-treated with dorsomorphin co-treated with 4-(5-benzo(1,3)dioxol-5-yl-4-pyridin-2-yl-1H-imidazol-2-yl)benzamide] results in increased expression of TRPC6 mRNA (PMID 27188386)
- [NOG protein co-treated with Panobinostat co-treated with dorsomorphin co-treated with 4-(5-benzo(1,3)dioxol-5-yl-4-pyridin-2-yl-1H-imidazol-2-yl)benzamide] results in increased expression of TRPS1 mRNA (PMID 27188386)
- [NOG protein co-treated with Panobinostat co-treated with dorsomorphin co-treated with 4-(5-benzo(1,3)dioxol-5-yl-4-pyridin-2-yl-1H-imidazol-2-yl)benzamide] results in increased expression of TSPO mRNA (PMID 27188386)
- [NOG protein co-treated with Panobinostat co-treated with dorsomorphin co-treated with 4-(5-benzo(1,3)dioxol-5-yl-4-pyridin-2-yl-1H-imidazol-2-yl)benzamide] results in increased expression of TTC29 mRNA (PMID 27188386)
- [NOG protein co-treated with Panobinostat co-treated with dorsomorphin co-treated with 4-(5-benzo(1,3)dioxol-5-yl-4-pyridin-2-yl-1H-imidazol-2-yl)benzamide] results in increased expression of TUBB2A mRNA (PMID 27188386)
- [NOG protein co-treated with Panobinostat co-treated with dorsomorphin co-treated with 4-(5-benzo(1,3)dioxol-5-yl-4-pyridin-2-yl-1H-imidazol-2-yl)benzamide] results in increased expression of TWIST1 mRNA (PMID 27188386)
- [NOG protein co-treated with Panobinostat co-treated with dorsomorphin co-treated with 4-(5-benzo(1,3)dioxol-5-yl-4-pyridin-2-yl-1H-imidazol-2-yl)benzamide] results in increased expression of UGT2B28 mRNA (PMID 27188386)
- [NOG protein co-treated with Panobinostat co-treated with dorsomorphin co-treated with 4-(5-benzo(1,3)dioxol-5-yl-4-pyridin-2-yl-1H-imidazol-2-yl)benzamide] results in increased expression of UGT3A1 mRNA (PMID 27188386)
- [NOG protein co-treated with Panobinostat co-treated with dorsomorphin co-treated with 4-(5-benzo(1,3)dioxol-5-yl-4-pyridin-2-yl-1H-imidazol-2-yl)benzamide] results in increased expression of UGT8 mRNA (PMID 27188386)
- [NOG protein co-treated with Panobinostat co-treated with dorsomorphin co-treated with 4-(5-benzo(1,3)dioxol-5-yl-4-pyridin-2-yl-1H-imidazol-2-yl)benzamide] results in increased expression of UNC5C mRNA (PMID 27188386)
- [NOG protein co-treated with Panobinostat co-treated with dorsomorphin co-treated with 4-(5-benzo(1,3)dioxol-5-yl-4-pyridin-2-yl-1H-imidazol-2-yl)benzamide] results in increased expression of USP28 mRNA (PMID 27188386)
- [NOG protein co-treated with Panobinostat co-treated with dorsomorphin co-treated with 4-(5-benzo(1,3)dioxol-5-yl-4-pyridin-2-yl-1H-imidazol-2-yl)benzamide] results in increased expression of USP43 mRNA (PMID 27188386)
- [NOG protein co-treated with Panobinostat co-treated with dorsomorphin co-treated with 4-(5-benzo(1,3)dioxol-5-yl-4-pyridin-2-yl-1H-imidazol-2-yl)benzamide] results in increased expression of UTF1 mRNA (PMID 27188386)
- [NOG protein co-treated with Panobinostat co-treated with dorsomorphin co-treated with 4-(5-benzo(1,3)dioxol-5-yl-4-pyridin-2-yl-1H-imidazol-2-yl)benzamide] results in increased expression of VAMP7 mRNA (PMID 27188386)
- [NOG protein co-treated with Panobinostat co-treated with dorsomorphin co-treated with 4-(5-benzo(1,3)dioxol-5-yl-4-pyridin-2-yl-1H-imidazol-2-yl)benzamide] results in increased expression of VAMP8 mRNA (PMID 27188386)
- [NOG protein co-treated with Panobinostat co-treated with dorsomorphin co-treated with 4-(5-benzo(1,3)dioxol-5-yl-4-pyridin-2-yl-1H-imidazol-2-yl)benzamide] results in increased expression of VASH2 mRNA (PMID 27188386)
- [NOG protein co-treated with Panobinostat co-treated with dorsomorphin co-treated with 4-(5-benzo(1,3)dioxol-5-yl-4-pyridin-2-yl-1H-imidazol-2-yl)benzamide] results in increased expression of VENTX mRNA (PMID 27188386)
- [NOG protein co-treated with Panobinostat co-treated with dorsomorphin co-treated with 4-(5-benzo(1,3)dioxol-5-yl-4-pyridin-2-yl-1H-imidazol-2-yl)benzamide] results in increased expression of VEPH1 mRNA (PMID 27188386)
- [NOG protein co-treated with Panobinostat co-treated with dorsomorphin co-treated with 4-(5-benzo(1,3)dioxol-5-yl-4-pyridin-2-yl-1H-imidazol-2-yl)benzamide] results in increased expression of VGLL1 mRNA (PMID 27188386)
- [NOG protein co-treated with Panobinostat co-treated with dorsomorphin co-treated with 4-(5-benzo(1,3)dioxol-5-yl-4-pyridin-2-yl-1H-imidazol-2-yl)benzamide] results in increased expression of VGLL3 mRNA (PMID 27188386)
- [NOG protein co-treated with Panobinostat co-treated with dorsomorphin co-treated with 4-(5-benzo(1,3)dioxol-5-yl-4-pyridin-2-yl-1H-imidazol-2-yl)benzamide] results in increased expression of VHRT mRNA (PMID 27188386)
- [NOG protein co-treated with Panobinostat co-treated with dorsomorphin co-treated with 4-(5-benzo(1,3)dioxol-5-yl-4-pyridin-2-yl-1H-imidazol-2-yl)benzamide] results in increased expression of WDR72 mRNA (PMID 27188386)
- [NOG protein co-treated with Panobinostat co-treated with dorsomorphin co-treated with 4-(5-benzo(1,3)dioxol-5-yl-4-pyridin-2-yl-1H-imidazol-2-yl)benzamide] results in increased expression of WFDC2 mRNA (PMID 27188386)
- [NOG protein co-treated with Panobinostat co-treated with dorsomorphin co-treated with 4-(5-benzo(1,3)dioxol-5-yl-4-pyridin-2-yl-1H-imidazol-2-yl)benzamide] results in increased expression of WLS mRNA (PMID 27188386)
- [NOG protein co-treated with Panobinostat co-treated with dorsomorphin co-treated with 4-(5-benzo(1,3)dioxol-5-yl-4-pyridin-2-yl-1H-imidazol-2-yl)benzamide] results in increased expression of WNT10B mRNA (PMID 27188386)
- [NOG protein co-treated with Panobinostat co-treated with dorsomorphin co-treated with 4-(5-benzo(1,3)dioxol-5-yl-4-pyridin-2-yl-1H-imidazol-2-yl)benzamide] results in increased expression of WNT3 mRNA (PMID 27188386)
- [NOG protein co-treated with Panobinostat co-treated with dorsomorphin co-treated with 4-(5-benzo(1,3)dioxol-5-yl-4-pyridin-2-yl-1H-imidazol-2-yl)benzamide] results in increased expression of WNT4 mRNA (PMID 27188386)
- [NOG protein co-treated with Panobinostat co-treated with dorsomorphin co-treated with 4-(5-benzo(1,3)dioxol-5-yl-4-pyridin-2-yl-1H-imidazol-2-yl)benzamide] results in increased expression of WNT6 mRNA (PMID 27188386)
- [NOG protein co-treated with Panobinostat co-treated with dorsomorphin co-treated with 4-(5-benzo(1,3)dioxol-5-yl-4-pyridin-2-yl-1H-imidazol-2-yl)benzamide] results in increased expression of WNT8A mRNA (PMID 27188386)
- [NOG protein co-treated with Panobinostat co-treated with dorsomorphin co-treated with 4-(5-benzo(1,3)dioxol-5-yl-4-pyridin-2-yl-1H-imidazol-2-yl)benzamide] results in increased expression of WWC1 mRNA (PMID 27188386)
- [NOG protein co-treated with Panobinostat co-treated with dorsomorphin co-treated with 4-(5-benzo(1,3)dioxol-5-yl-4-pyridin-2-yl-1H-imidazol-2-yl)benzamide] results in increased expression of XKR4 mRNA (PMID 27188386)
- [NOG protein co-treated with Panobinostat co-treated with dorsomorphin co-treated with 4-(5-benzo(1,3)dioxol-5-yl-4-pyridin-2-yl-1H-imidazol-2-yl)benzamide] results in increased expression of XKRX mRNA (PMID 27188386)
- [NOG protein co-treated with Panobinostat co-treated with dorsomorphin co-treated with 4-(5-benzo(1,3)dioxol-5-yl-4-pyridin-2-yl-1H-imidazol-2-yl)benzamide] results in increased expression of YAP1 mRNA (PMID 27188386)
- [NOG protein co-treated with Panobinostat co-treated with dorsomorphin co-treated with 4-(5-benzo(1,3)dioxol-5-yl-4-pyridin-2-yl-1H-imidazol-2-yl)benzamide] results in increased expression of ZFP36L2 mRNA (PMID 27188386)
- [NOG protein co-treated with Panobinostat co-treated with dorsomorphin co-treated with 4-(5-benzo(1,3)dioxol-5-yl-4-pyridin-2-yl-1H-imidazol-2-yl)benzamide] results in increased expression of ZFP42 mRNA (PMID 27188386)
- [NOG protein co-treated with Panobinostat co-treated with dorsomorphin co-treated with 4-(5-benzo(1,3)dioxol-5-yl-4-pyridin-2-yl-1H-imidazol-2-yl)benzamide] results in increased expression of ZIC3 mRNA (PMID 27188386)
- [NOG protein co-treated with Panobinostat co-treated with dorsomorphin co-treated with 4-(5-benzo(1,3)dioxol-5-yl-4-pyridin-2-yl-1H-imidazol-2-yl)benzamide] results in increased expression of ZNF165 mRNA (PMID 27188386)
- [NOG protein co-treated with Panobinostat co-treated with dorsomorphin co-treated with 4-(5-benzo(1,3)dioxol-5-yl-4-pyridin-2-yl-1H-imidazol-2-yl)benzamide] results in increased expression of ZNF600 mRNA (PMID 27188386)
- [NOG protein co-treated with Panobinostat co-treated with dorsomorphin co-treated with 4-(5-benzo(1,3)dioxol-5-yl-4-pyridin-2-yl-1H-imidazol-2-yl)benzamide] results in increased expression of ZNF750 mRNA (PMID 27188386)
- [NOG protein co-treated with Panobinostat co-treated with dorsomorphin co-treated with 4-(5-benzo(1,3)dioxol-5-yl-4-pyridin-2-yl-1H-imidazol-2-yl)benzamide] results in increased expression of ZNF804A mRNA (PMID 27188386)
- [NOG protein co-treated with Panobinostat co-treated with dorsomorphin co-treated with 4-(5-benzo(1,3)dioxol-5-yl-4-pyridin-2-yl-1H-imidazol-2-yl)benzamide] results in increased expression of ZYG11A mRNA (PMID 27188386)
- (+)-JQ1 compound promotes the reaction [Panobinostat affects the expression of NPY2R mRNA] (PMID 26733615)
- Panobinostat promotes the reaction [(+)-JQ1 compound affects the expression of NPY2R mRNA] (PMID 26733615)
- (+)-JQ1 compound promotes the reaction [Panobinostat affects the expression of NSMAF mRNA] (PMID 26733615)
- Panobinostat promotes the reaction [(+)-JQ1 compound affects the expression of NSMAF mRNA] (PMID 26733615)
- [Cisplatin co-treated with Panobinostat] affects the expression of ONECUT2 mRNA (PMID 21791302)
- [Resveratrol co-treated with Panobinostat] results in increased cleavage of PARP1 protein (PMID 22923501)
- [Cisplatin co-treated with Panobinostat] affects the expression of PBX2 mRNA (PMID 21791302)
- [Cisplatin co-treated with Panobinostat] affects the expression of PDE4C mRNA (PMID 21791302)
- [Cisplatin co-treated with Panobinostat] affects the expression of PNMT mRNA (PMID 21791302)
- (+)-JQ1 compound promotes the reaction [Panobinostat results in decreased phosphorylation of POLR2A protein] (PMID 24435446)
- Panobinostat promotes the reaction [(+)-JQ1 compound results in decreased phosphorylation of POLR2A protein] (PMID 24435446)
- [Cisplatin co-treated with Panobinostat] affects the expression of POLR3E mRNA (PMID 21791302)
- (+)-JQ1 compound promotes the reaction [Panobinostat affects the expression of POPDC2 mRNA] (PMID 26733615)
- Panobinostat promotes the reaction [(+)-JQ1 compound affects the expression of POPDC2 mRNA] (PMID 26733615)
- (+)-JQ1 compound promotes the reaction [Panobinostat affects the expression of PTPN9 mRNA] (PMID 26733615)
- Panobinostat promotes the reaction [(+)-JQ1 compound affects the expression of PTPN9 mRNA] (PMID 26733615)
- [Cisplatin co-treated with Panobinostat] affects the expression of PTPRF mRNA (PMID 21791302)
- [Bortezomib co-treated with Panobinostat] results in decreased expression of RAF1 protein (PMID 18445700)
- [Cisplatin co-treated with Panobinostat] affects the expression of RASSF1 mRNA (PMID 21791302)
- Panobinostat results in increased activity of and results in decreased acetylation of RELA protein (PMID 22923501)
- Resveratrol inhibits the reaction [Panobinostat results in increased activity of and results in decreased acetylation of RELA protein] (PMID 22923501)
- [Cisplatin co-treated with Panobinostat] affects the expression of SCN2B mRNA (PMID 21791302)
- (+)-JQ1 compound promotes the reaction [Panobinostat affects the expression of SENP6 mRNA] (PMID 26733615)
- Panobinostat promotes the reaction [(+)-JQ1 compound affects the expression of SENP6 mRNA] (PMID 26733615)
- [Cisplatin co-treated with Panobinostat] affects the expression of SLC17A5 mRNA (PMID 21791302)
- [Cisplatin co-treated with Panobinostat] affects the expression of SLC1A1 mRNA (PMID 21791302)
- [Cisplatin co-treated with Panobinostat] affects the expression of SLC25A25 mRNA (PMID 21791302)
- [Cisplatin co-treated with Panobinostat] affects the expression of SLC39A7 mRNA (PMID 21791302)
- [Cisplatin co-treated with Panobinostat] affects the expression of SLC40A1 mRNA (PMID 21791302)
- [Cisplatin co-treated with Panobinostat] affects the expression of SNRK mRNA (PMID 21791302)
- (+)-JQ1 compound promotes the reaction [Panobinostat affects the expression of ST8SIA2 mRNA] (PMID 26733615)
- Panobinostat promotes the reaction [(+)-JQ1 compound affects the expression of ST8SIA2 mRNA] (PMID 26733615)
- (+)-JQ1 compound promotes the reaction [Panobinostat affects the expression of ST8SIA3 mRNA] (PMID 26733615)
- Panobinostat promotes the reaction [(+)-JQ1 compound affects the expression of ST8SIA3 mRNA] (PMID 26733615)
- [Cisplatin co-treated with Panobinostat] affects the expression of STEAP1 mRNA (PMID 21791302)
- [Cisplatin co-treated with Panobinostat] affects the expression of STON1 mRNA (PMID 21791302)
- [Cisplatin co-treated with Panobinostat] affects the expression of SULF2 mRNA (PMID 21791302)
- (+)-JQ1 compound promotes the reaction [Panobinostat affects the expression of TBL1XR1 mRNA] (PMID 26733615)
- Panobinostat promotes the reaction [(+)-JQ1 compound affects the expression of TBL1XR1 mRNA] (PMID 26733615)
- (+)-JQ1 compound promotes the reaction [Panobinostat affects the expression of TBX3 mRNA] (PMID 26733615)
- Panobinostat promotes the reaction [(+)-JQ1 compound affects the expression of TBX3 mRNA] (PMID 26733615)
- [Cisplatin co-treated with Panobinostat] affects the expression of TEP1 mRNA (PMID 21791302)
- (+)-JQ1 compound promotes the reaction [Panobinostat affects the expression of TFAP2B mRNA] (PMID 26733615)
- Panobinostat promotes the reaction [(+)-JQ1 compound affects the expression of TFAP2B mRNA] (PMID 26733615)
- (+)-JQ1 compound promotes the reaction [Panobinostat affects the expression of TGFBRAP1 mRNA] (PMID 26733615)
- Panobinostat promotes the reaction [(+)-JQ1 compound affects the expression of TGFBRAP1 mRNA] (PMID 26733615)
- [Cisplatin co-treated with Panobinostat] affects the expression of TNFAIP3 mRNA (PMID 21791302)
- manganese(III)-tetrakis(4-benzoic acid)porphyrin inhibits the reaction [Panobinostat promotes the reaction [Resveratrol results in increased expression of TNFRSF10B protein]] (PMID 22923501)
- Panobinostat promotes the reaction [Resveratrol results in increased expression of TNFRSF10B protein] (PMID 22923501)
- [Cisplatin co-treated with Panobinostat] affects the expression of TNFSF10 mRNA (PMID 21791302)
- [Cisplatin co-treated with Panobinostat] affects the expression of TNRC6B mRNA (PMID 21791302)
- [Panobinostat co-treated with SRT2183] results in increased acetylation of TP53 protein (PMID 23681230)
- (+)-JQ1 compound promotes the reaction [Panobinostat affects the expression of TRIM8 mRNA] (PMID 26733615)
- Panobinostat promotes the reaction [(+)-JQ1 compound affects the expression of TRIM8 mRNA] (PMID 26733615)
- [Cisplatin co-treated with Panobinostat] affects the expression of TRPC2 mRNA (PMID 21791302)
- (+)-JQ1 compound promotes the reaction [Panobinostat affects the expression of UNC5C mRNA] (PMID 26733615)
- Panobinostat promotes the reaction [(+)-JQ1 compound affects the expression of UNC5C mRNA] (PMID 26733615)
- [Cisplatin co-treated with Panobinostat] affects the expression of UST mRNA (PMID 21791302)
- [Cisplatin co-treated with Panobinostat] affects the expression of VCX mRNA (PMID 21791302)
- [Cisplatin co-treated with Panobinostat] affects the expression of VCX3A mRNA (PMID 21791302)
- [Cisplatin co-treated with Panobinostat] affects the expression of XCL1 mRNA (PMID 21791302)
- [Cisplatin co-treated with Panobinostat] affects the expression of XCL2 mRNA (PMID 21791302)
- [Cisplatin co-treated with Panobinostat] affects the expression of ZIC1 mRNA (PMID 21791302)
- (+)-JQ1 compound promotes the reaction [Panobinostat affects the expression of ZMYND8 mRNA] (PMID 26733615)
- Panobinostat promotes the reaction [(+)-JQ1 compound affects the expression of ZMYND8 mRNA] (PMID 26733615)
- (+)-JQ1 compound promotes the reaction [Panobinostat affects the expression of ZNF462 mRNA] (PMID 26733615)
- Panobinostat promotes the reaction [(+)-JQ1 compound affects the expression of ZNF462 mRNA] (PMID 26733615)
- (+)-JQ1 compound promotes the reaction [Panobinostat affects the expression of ZNF827 mRNA] (PMID 26733615)
- Panobinostat promotes the reaction [(+)-JQ1 compound affects the expression of ZNF827 mRNA] (PMID 26733615)

Effects on cell and tissue processes:
- [Panobinostat co-treated with Resveratrol] results in increased apoptotic DNA fragmentation, in U937 Cells (PMID 22923501)
- 2-acetylphenothiazine inhibits the reaction [Panobinostat promotes the reaction [Resveratrol results in increased apoptotic process]], in U937 Cells (PMID 22923501)
- Arsenic promotes the reaction [Panobinostat results in increased apoptotic process], in Caco-2 Cells (PMID 36861143)
- BAX mutant form inhibits the reaction [[Panobinostat co-treated with Bortezomib] results in increased apoptotic process], in Neuroglia, Cell Line, Tumor (PMID 18445700)
- BRD4 mutant form promotes the reaction [Panobinostat results in increased apoptotic process], in Blood, Cell Line, Tumor (PMID 24435446)
- (+)-JQ1 compound promotes the reaction [Panobinostat results in increased apoptotic process], in HL-60 Cells (PMID 24435446)
- (+)-JQ1 compound promotes the reaction [Panobinostat results in increased apoptotic process], in Blood, Cell Line, Tumor (PMID 24435446)
- (+)-JQ1 compound promotes the reaction [Panobinostat results in increased apoptotic process], in Blood, Tumor Cells, Cultured (PMID 24435446)
- (+)-JQ1 compound promotes the reaction [Panobinostat results in increased apoptotic process], in Brain, Cell Line, Tumor (PMID 26733615)
- manganese(III)-tetrakis(4-benzoic acid)porphyrin inhibits the reaction [Panobinostat promotes the reaction [Resveratrol results in increased apoptotic process]], in U937 Cells (PMID 22923501)
- [Panobinostat co-treated with Bortezomib] results in increased apoptotic process, in Neuroglia, Cell Line, Tumor (PMID 18445700)
- [Panobinostat co-treated with Bortezomib] results in increased apoptotic process, in Neuroglia, Tumor Cells, Cultured (PMID 18445700)
- Panobinostat promotes the reaction [GSK1210151A results in increased apoptotic process], in Blood, Cell Line, Tumor (PMID 24435446)
- Panobinostat promotes the reaction [(+)-JQ1 compound results in increased apoptotic process], in Lymphocytes, Cell Line, Tumor (PMID 26254443)
- Panobinostat promotes the reaction [(+)-JQ1 compound results in increased apoptotic process], in Lymphocytes, Tumor Cells, Cultured (PMID 26254443)
- Panobinostat promotes the reaction [(+)-JQ1 compound results in increased apoptotic process], in HL-60 Cells (PMID 24435446)
- Panobinostat promotes the reaction [(+)-JQ1 compound results in increased apoptotic process], in Blood, Cell Line, Tumor (PMID 24435446)
- Panobinostat promotes the reaction [(+)-JQ1 compound results in increased apoptotic process], in Blood, Tumor Cells, Cultured (PMID 24435446)
- Panobinostat promotes the reaction [(+)-JQ1 compound results in increased apoptotic process], in Brain, Cell Line, Tumor (PMID 26733615)
- Panobinostat promotes the reaction [Resveratrol results in increased apoptotic process], in U937 Cells (PMID 22923501)
- Panobinostat results in increased apoptotic process, in HL-60 Cells (PMID 24435446)
- Panobinostat results in increased apoptotic process, in Blood, Cell Line, Tumor (PMID 24435446)
- Panobinostat results in increased apoptotic process, in Blood, Tumor Cells, Cultured (PMID 24435446)
- Panobinostat results in increased apoptotic process, in Brain, Cell Line, Tumor (PMID 26733615)
- Panobinostat results in increased apoptotic process, in Caco-2 Cells (PMID 36861143)
- Sodium Azide inhibits the reaction [Panobinostat promotes the reaction [Resveratrol results in increased apoptotic process]], in U937 Cells (PMID 22923501)
- (+)-JQ1 compound promotes the reaction [Panobinostat results in increased cell death], in Brain, Cell Line, Tumor (PMID 26733615)
- Panobinostat promotes the reaction [(+)-JQ1 compound results in increased cell death], in Brain, Cell Line, Tumor (PMID 26733615)
- Panobinostat results in increased cell death, in Brain, Cell Line, Tumor (PMID 26733615)
- (+)-JQ1 compound promotes the reaction [Panobinostat results in decreased cell population proliferation], in Blood, Cell Line, Tumor (PMID 24435446)
- (+)-JQ1 compound promotes the reaction [Panobinostat results in decreased cell population proliferation], in Brain, Cell Line, Tumor (PMID 26733615)
- [Panobinostat co-treated with Resveratrol] results in decreased cell population proliferation, in Blood, Tumor Cells, Cultured (PMID 22923501)
- Panobinostat promotes the reaction [(+)-JQ1 compound results in decreased cell population proliferation], in Blood, Cell Line, Tumor (PMID 24435446)
- Panobinostat promotes the reaction [(+)-JQ1 compound results in decreased cell population proliferation], in Brain, Cell Line, Tumor (PMID 26733615)
- Panobinostat results in decreased cell population proliferation, in Ovary, Cell Line, Tumor (PMID 21634430)
- Panobinostat results in decreased cell population proliferation, in HCT116 Cells (PMID 21634430)
- Panobinostat results in decreased cell population proliferation, in Prostate, Cell Line, Tumor (PMID 21634430)
- Panobinostat results in decreased cell population proliferation, in Colon, Cell Line, Tumor (PMID 21634430)
- Panobinostat results in decreased cell population proliferation, in U937 Cells (PMID 22923501)
- Panobinostat results in decreased cell population proliferation, in Blood, Cell Line, Tumor (PMID 22923501, 24435446)
- Panobinostat results in decreased cell population proliferation, in Brain, Cell Line, Tumor (PMID 26733615)
- Resveratrol promotes the reaction [Panobinostat results in decreased cell population proliferation], in U937 Cells (PMID 22923501)
- Resveratrol promotes the reaction [Panobinostat results in decreased cell population proliferation], in Blood, Cell Line, Tumor (PMID 22923501)
- Arsenic promotes the reaction [Panobinostat results in decreased cellular metabolic process], in Caco-2 Cells (PMID 36861143)
- Panobinostat results in decreased cellular metabolic process, in Caco-2 Cells (PMID 36861143)
- Panobinostat results in decreased histone deacetylase activity, in Spleen, Cell Line (PMID 33770205)
- Panobinostat results in increased histone H3 acetylation, in Prostate, Cell Line, Tumor (PMID 24157872)
- Panobinostat affects negative regulation of cell population proliferation, in Lymphatic System, Cell Line, Tumor (PMID 23681230)
- Panobinostat promotes the reaction [Resveratrol affects negative regulation of cell population proliferation], in Lymphatic System, Cell Line, Tumor (PMID 23681230)
- Panobinostat promotes the reaction [SRT2183 affects negative regulation of cell population proliferation], in Lymphatic System, Cell Line, Tumor (PMID 23681230)
- Panobinostat promotes the reaction [Zoledronic Acid results in increased negative regulation of cell population proliferation], in Granulocyte Precursor Cells, Cell Line, Tumor (PMID 24157872)
- Panobinostat promotes the reaction [Zoledronic Acid results in increased negative regulation of cell population proliferation], in Prostate, Cell Line, Tumor (PMID 24157872)
- Panobinostat results in increased negative regulation of cell population proliferation, in Prostate, Cell Line, Tumor (PMID 24157872)
- Panobinostat results in increased negative regulation of cell population proliferation, in Granulocyte Precursor Cells, Cell Line, Tumor (PMID 24157872)
- SRT2183 promotes the reaction [Panobinostat affects negative regulation of cell population proliferation], in Lymphatic System, Cell Line, Tumor (PMID 23681230)
- Zoledronic Acid promotes the reaction [Panobinostat results in increased negative regulation of cell population proliferation], in Granulocyte Precursor Cells, Cell Line, Tumor (PMID 24157872)
- Zoledronic Acid promotes the reaction [Panobinostat results in increased negative regulation of cell population proliferation], in Prostate, Cell Line, Tumor (PMID 24157872)
- Panobinostat affects negative regulation of NF-kappaB transcription factor activity, in Lymphatic System, Cell Line, Tumor (PMID 23681230)
- Panobinostat promotes the reaction [Resveratrol affects negative regulation of NF-kappaB transcription factor activity], in Lymphatic System, Cell Line, Tumor (PMID 23681230)
- Panobinostat promotes the reaction [SRT2183 affects negative regulation of NF-kappaB transcription factor activity], in Lymphatic System, Cell Line, Tumor (PMID 23681230)
- Acetylcysteine inhibits the reaction [[Panobinostat co-treated with Zoledronic Acid] results in increased positive regulation of apoptotic process], in Prostate, Cell Line, Tumor (PMID 24157872)
- Acetylcysteine inhibits the reaction [[Panobinostat co-treated with Zoledronic Acid] results in increased positive regulation of apoptotic process], in Granulocyte Precursor Cells, Cell Line, Tumor (PMID 24157872)
- geranylgeraniol inhibits the reaction [[Panobinostat co-treated with Zoledronic Acid] results in increased positive regulation of apoptotic process], in Prostate, Cell Line, Tumor (PMID 24157872)
- geranylgeraniol inhibits the reaction [[Panobinostat co-treated with Zoledronic Acid] results in increased positive regulation of apoptotic process], in Granulocyte Precursor Cells, Cell Line, Tumor (PMID 24157872)
- Panobinostat affects positive regulation of apoptotic process, in Lymphatic System, Cell Line, Tumor (PMID 23681230)
- [Panobinostat co-treated with Zoledronic Acid] results in increased positive regulation of apoptotic process, in Prostate, Cell Line, Tumor (PMID 24157872)
- [Panobinostat co-treated with Zoledronic Acid] results in increased positive regulation of apoptotic process, in Granulocyte Precursor Cells, Cell Line, Tumor (PMID 24157872)
- Panobinostat promotes the reaction [Resveratrol affects positive regulation of apoptotic process], in Lymphatic System, Cell Line, Tumor (PMID 23681230)
- Panobinostat promotes the reaction [SRT2183 affects positive regulation of apoptotic process], in Lymphatic System, Cell Line, Tumor (PMID 23681230)
- Panobinostat results in increased positive regulation of apoptotic process, in Prostate, Cell Line, Tumor (PMID 24157872)
- SRT2183 promotes the reaction [Panobinostat affects positive regulation of apoptotic process], in Lymphatic System, Cell Line, Tumor (PMID 23681230)
- Panobinostat inhibits the reaction [Zoledronic Acid results in increased positive regulation of p38MAPK cascade], in Prostate, Cell Line, Tumor (PMID 24157872)
- Panobinostat inhibits the reaction [Zoledronic Acid results in increased positive regulation of p38MAPK cascade], in Granulocyte Precursor Cells, Cell Line, Tumor (PMID 24157872)
- Acetylcysteine inhibits the reaction [[Panobinostat co-treated with Zoledronic Acid] results in increased positive regulation of reactive oxygen species biosynthetic process], in Prostate, Cell Line, Tumor (PMID 24157872)
- Acetylcysteine inhibits the reaction [[Panobinostat co-treated with Zoledronic Acid] results in increased positive regulation of reactive oxygen species biosynthetic process], in Granulocyte Precursor Cells, Cell Line, Tumor (PMID 24157872)
- [Panobinostat co-treated with Zoledronic Acid] results in increased positive regulation of reactive oxygen species biosynthetic process, in Prostate, Cell Line, Tumor (PMID 24157872)
- [Panobinostat co-treated with Zoledronic Acid] results in increased positive regulation of reactive oxygen species biosynthetic process, in Granulocyte Precursor Cells, Cell Line, Tumor (PMID 24157872)
- manganese(III)-tetrakis(4-benzoic acid)porphyrin inhibits the reaction [[Panobinostat co-treated with Resveratrol] results in increased reactive oxygen species metabolic process], in U937 Cells (PMID 22923501)
- [Panobinostat co-treated with Resveratrol] results in increased reactive oxygen species metabolic process, in U937 Cells (PMID 22923501)
- Panobinostat results in increased reactive oxygen species metabolic process, in U937 Cells (PMID 22923501)
- Panobinostat affects regulation of mitochondrial membrane potential, in U937 Cells (PMID 22923501)
- Resveratrol promotes the reaction [Panobinostat affects regulation of mitochondrial membrane potential], in U937 Cells (PMID 22923501)
